Transcription factor: CD40LG (CD40 ligand)
Species: Homo sapiens
Database: OmniPath curated transcription factor targets

Targets, with the resources that list them (1):
- POU2F3 (POU class 2 homeobox 3): KEGG
